Organism: Mus musculus

Ligands in cell-cell communication lists:
- Axl (Tyrosine-protein kinase receptor UFO): listed by Baccin 2020; most lists have ligand and receptor the other way round; membrane ligand; curators' verdict: incorrect
- Efna5 (Ephrin-A5): listed by ConnectomeDB2025; inferred from the human pair; PMID 16239146, 23108669
- Epha3 (Ephrin type-A receptor 3): listed by Baccin 2020; most lists have ligand and receptor the other way round; membrane ligand; curators' verdict: not expressed

Receptor: Adam10
Protein name: Disintegrin and metalloproteinase domain-containing protein 10